Drug group: Doxylamine
KEGG drug group DG01096

[Class]
Anti-allergic agent
DG01557  Histamine receptor antagonist
DG01482  Histamine receptor H1 antagonist

[Members]
D07878  Doxylamine (INN)
D02327  Doxylamine succinate (USP)

[Comment]
ATC code: R06AA09
